Drug group: Olanzapine
KEGG drug group DG00898

Class:
- Cardiovascular agent
- DG01466  Adrenergic receptor antagonist
- DG01465  alpha-Adrenergic receptor antagonist
- DG01457  alpha1-Adrenergic receptor antagonist
- Neuropsychiatric agent
- DG01478  Dopamine antagonist
- DG03200  Antipsychotic agent
- DG03064  Atypical antipsychotic
- Anti-allergic agent
- DG01557  Histamine receptor antagonist
- DG01482  Histamine receptor H1 antagonist
- Metabolizing enzyme substrate
- DG01892  CYP1A2 substrate
- DG01644  CYP2D6 substrate

Members:
- D00454  Olanzapine (JAN/USP/INN)  <JP/US>
- D06623  Olanzapine pamoate (USAN)  <US>

Comment:
- ATC code: N05AH03
